A drug group

[Class]
- Cardiovascular agent
- DG01925  Renin-angiotensin system inhibitor
- DG01495  Angiotensin II receptor antagonist
- DG03231  Antihypertensive
- DG01495  Angiotensin II receptor antagonist

This drug group is Eprosartan.
KEGG drug group DG00349

[Members]
- D04040  Eprosartan (USAN/INN)
- D02082  Eprosartan mesylate (USAN)

[Comment]
- ATC code: C09CA02
